Organism: Corynebacterium diphtheriae NCTC 13129
Source: RegPrecise 3
Regulator type: Transcription factor
Regulation mode: repressor
Size: 5 genes in 2 operons
Method: comparative genomics reconstruction; positions are relative to the first gene's start codon

Regulated operons:
Operon nrdD-nrdG
  Sites: CCACTACATATTGATT at -80 (score 4); CAACTATATCTTGTAG at -49 (score 4.3)
  nrdD (DIP0465): Ribonucleotide reductase of class III (anaerobic), large subunit (EC 1.17.4.2)
  nrdG (DIP0464): Ribonucleotide reductase of class III (anaerobic), activating protein (EC 1.97.1.4)
Operon nrdH-nrdI-nrdE
  Sites: CCTCAACATGTAGGGG at -176 (score 4.7); ATACTAGATATTGTGC at -122 (score 4.5); CCACAAAGTATAGTGT at -90 (score 4)
  nrdH (DIP1869): Glutaredoxin-like protein NrdH, required for reduction of Ribonucleotide reductase class Ib
  nrdI (DIP1868): Ribonucleotide reduction protein NrdI
  nrdE (DIP1867): Ribonucleotide reductase of class Ib (aerobic), alpha subunit (EC 1.17.4.1)

Regulon: NrdR regulon
Biological process: Deoxyribonucleotide biosynthesis
Effector: Deoxyribonucleotides
Regulator family: NrdR
Regulator locus tag: DIP1424
Regulog: NrdR - Corynebacteriaceae
